Text mining of the figure suggests these Homo sapiens genes: MIR183, MIR221, MIR222, HDAC4, HDAC5, FOXO1, FOXO4

Caption: Oncogenic and tumor suppressive autophagic pathways involved in miRNAs. Autophagic pathways include several oncogenic pathways, such as PI3KCI/Akt/mTORC1 signaling pathway, Ras-Raf-MAPK cascade and BCR-ABL as well as other tumor suppressive pathways, for example, Beclin-1 complexes and p53 signaling. Moreover, some oncogenic miRNAs such as miR-18a, miR-106a, miR-181a, miR-199a-5p, miR-221/222 and miR-376b, as well as tumor suppressive miRNAs including miR-9*, miR-30a, miR-34a, miR-101, miR-130a, miR-204 and miR-375 may have their key roles in the regulation of the aforementioned autophagic pathways in cancer
Paper: Survival or death: disequilibrating the oncogenic and tumor suppressive autophagy in cancer. B Liu, et al. Cell Death Dis. 2013 Oct;4(10):e892. PMC3920945, F3
Pathway figure: Oncogenic and tumor suppressive autophagic pathways involved in miRNAs
